Alanine, aspartate and glutamate metabolism in Acinetobacter baumannii AB5075
Subsystem of Curated model of A. baumannii AB5075 (BioModels MODEL2406250009), a genome-scale metabolic model of Acinetobacter baumannii AB5075. It holds 24 reactions and 37 genes.
The model assigns no subsystems; reactions are grouped by the KEGG pathway of their KEGG reaction, so a group may be only a fragment of its pathway.

reaction | equation | compartment | EC | gene rule | PMID
L-asparaginase | L-Asparagine + H2O → L-Aspartate + Ammonium | periplasm | 3.5.1.38, 3.5.1.1, 3.5.5.4 | ABUW_3454 | -
Glutaminase | L-Glutamine + H2O → L-Glutamate + Ammonium | periplasm | 6.3.5.5, 1.4.1.13, 1.4.7.1, 3.5.1.2, 3.5.1.38, 4.3.3.6, 6.3.4.2, 6.3.5.2, 6.3.5.4 | ABUW_3454 | -
1-pyrroline-5-carboxylate dehydrogenase | 1-Pyrroline-5-carboxylate + 2 H2O + NAD+ → L-Glutamate + H+ + NADH | cytosol | 1.5.1.12, 1.2.1.88 | ABUW_2287 | -
Aspartate transaminase | 2-Oxoglutarate + L-Aspartate ⇌ L-Glutamate + Oxaloacetate | cytosol | 2.6.1.1 | ABUW_2392 or ABUW_1043 or ABUW_0110 or ABUW_0045 or ABUW_0202 or ABUW_2357 or ABUW_2481 | -
Glutamine synthetase | ATP + L-Glutamate + Ammonium → ADP + L-Glutamine + H+ + Phosphate | cytosol | 6.3.1.2 | ABUW_1207 or ABUW_1586 | -
Carbamoyl-phosphate synthase (glutamine-hydrolysing) | 2 ATP + L-Glutamine + H2O + Bicarbonate → 2 ADP + Carbamoyl phosphate + L-Glutamate + 2 H+ + Phosphate | cytosol | 6.3.5.5 | ABUW_0894 or ABUW_0893 or (ABUW_0893 and ABUW_0894) | -
Aspartate carbamoyltransferase | L-Aspartate + Carbamoyl phosphate → N-Carbamoyl-L-aspartate + H+ + Phosphate | cytosol | 2.1.3.2 | ABUW_2732 | -
Glutamate dehydrogenase  NAD | L-Glutamate + H2O + NAD+ → 2-Oxoglutarate + H+ + NADH + Ammonium | cytosol | 1.4.1.4, 1.4.1.2, 1.4.1.3 | ABUW_0350 or ABUW_2869 | -
4-aminobutyrate transaminase | 4-Aminobutanoate + 2-Oxoglutarate → L-Glutamate + Succinic semialdehyde | cytosol | 2.6.1.19 | ABUW_0203 or ABUW_1782 | -
Glutamate dehydrogenase (NADP) | L-Glutamate + H2O + NADP+ ⇌ 2-Oxoglutarate + H+ + NADPH + Ammonium | cytosol | 1.4.1.4, 1.4.1.13, 1.4.1.3 | ABUW_0350 or ABUW_2869 | -
Glutamate synthase  NADH2 | 2-Oxoglutarate + L-Glutamine + H+ + NADH → 2 L-Glutamate + NAD+ | cytosol | 1.4.1.14 | ABUW_1690 | -
Glutamate synthase (NADPH) | 2-Oxoglutarate + L-Glutamine + H+ + NADPH → 2 L-Glutamate + NADP+ | cytosol | 1.4.1.13 | ABUW_0298 and ABUW_0299 | -
Succinate-semialdehyde dehydrogenase (NAD) | H2O + NAD+ + Succinic semialdehyde → 2 H+ + NADH + Succinate | cytosol | 1.2.1.24, 1.2.1.16 | ABUW_3073 or ABUW_1111 or ABUW_3308 | -
Succinate-semialdehyde dehydrogenase (NADP) | H2O + NADP+ + Succinic semialdehyde → 2 H+ + NADPH + Succinate | cytosol | 1.2.1.79, 1.2.1.16 | ABUW_2787 or ABUW_1933 or ABUW_1111 or ABUW_2492 or ABUW_3073 | -
Glutaminase | L-Glutamine + H2O → L-Glutamate + Ammonium | cytosol | 6.3.5.5, 1.4.1.13, 1.4.7.1, 3.5.1.2, 3.5.1.38, 4.3.3.6, 6.3.4.2, 6.3.5.2, 6.3.5.4 | ABUW_2936 or ABUW_2359 or ABUW_3246 | -
Glutamine phosphoribosyldiphosphate amidotransferase | L-Glutamine + H2O + 5-Phospho-alpha-D-ribose 1-diphosphate → L-Glutamate + Diphosphate + 5-Phospho-beta-D-ribosylamine | cytosol | 2.4.2.14 | ABUW_1446 | -
Adenylsuccinate lyase | N6-(1,2-Dicarboxyethyl)-AMP ⇌ AMP + Fumarate | cytosol | 4.3.2.2 | ABUW_1122 | -
Argininosuccinate lyase | N(omega)-(L-Arginino)succinate ⇌ L-Arginine + Fumarate | cytosol | 4.3.2.1 | ABUW_2823 or ABUW_3617 | -
Adenylosuccinate synthase | L-Aspartate + GTP + IMP → N6-(1,2-Dicarboxyethyl)-AMP + GDP + 2 H+ + Phosphate | cytosol | 6.3.4.4 | ABUW_2745 | -
Argininosuccinate synthase | L-Aspartate + ATP + L-Citrulline → AMP + N(omega)-(L-Arginino)succinate + H+ + Diphosphate | cytosol | 6.3.4.5 | ABUW_2823 | -
L-asparaginase | L-Asparagine + H2O → L-Aspartate + Ammonium | cytosol | 3.5.1.38, 3.5.1.1, 3.5.5.4 | ABUW_3454 | -
L-aspartate oxidase | L-Aspartate + H2O + O2 → Hydrogen peroxide + Ammonium + Oxaloacetate | cytosol | 1.4.3.2, 1.4.3.16 | ABUW_1026 | -
L-aspartase | L-Aspartate → Fumarate + Ammonium | cytosol | 4.3.1.1 | ABUW_2104 | -
Asparagine synthetase | L-Aspartate + ATP + Ammonium → AMP + L-Asparagine + H+ + Diphosphate | cytosol | 6.3.1.1, 6.3.5.4 | - | -